Schematic presentation of testosterone-activated extra-nuclear signaling pathways
Androgens and esophageal cancer: What do we know?. Olga A Sukocheva, et al. World J Gastroenterol. 2015 May 28;21(20):6146-6156. PMC4445092, Figure 2

Schematic presentation of testosterone-activated extra-nuclear signaling pathways. Testosterone binds to undefined membrane-associated androgen receptor(s) (mAR) that might transduce signaling downstream to phospholipase c (PLC). Activation of PLC produces several second messengers including Ins(1,4,5)P3 (IP3) and DAG. Ca2+ influx then leads to an increase in intracellular Ca2+. Alternatively, in the ERK pathway, Testosterone binds to the membrane-associated receptor, which associates with and activates Src kinase. In a third proposed mechanism SHBG-AR GPCR activates Ras, which in turn activates the cascade of phosphorylation. The ERK pathway phosphorylates CREB to modulate gene expression. AR: Membrane associated androgen receptor; CREB: cAMP response element binding protein; DAG: Diacylglycerol; GPCR: G-protein-coupled receptor; IP3: Inositol trisphosphate; PLC: Phospholipase C; SRC: Src kinase; RAS: RasGTPase protein; +: Indicates positive effect on activation.

Automatic matches of the figure's words to Homo sapiens gene names (unchecked): SHBG, AR, SRC, EGFR
